Automatic matches of the figure's words to Homo sapiens gene names (unchecked): CIT, PVR, GLE1

Caption: Metabolic pathway of vancomycin biosynthesis. Three steps are involved in the biosynthesis of vancomycin, and the related functional genes in and outside of the vcm cluster were mapped. I) The biosynthesis of its amino-acid precursors (right of the panel). Non-ribosomal peptide synthetase VcmD (AORI_1493) catalyzes free tyrosines to form tyrosyl-S-enzyme, which is hydroxylated by OxyD (AORI_1494) and then release as βHt by the action of Vhp (AORI_1492). Genes of pdh/hpgT/hmaS/hmO (AORI_1476, AORI_1491, AORI_1495-1496) are responsible for Hpg synthesis from prephenate, and dpgA/B/C/D (AORI_1502-AORI_1505) are responsible for Dpg synthesis using malonyl-CoA as the starting unit. II) The modified amino acids are assembled to form linear heptapeptide by NRPSs (VcmABC, AORI_1478-1480) with seven modules (M1-M7, upper left of the panel). A, adenylation domain; C, condensation domain; E, epimerization domain; T, thiolation domain; TE, thioesterase domain. III) The post-modifications of the linear heptapeptide (down the left side of the panel) include cyclization (oxyA/B/C, AORI_1482-AORI_1484), halogenation (vhal, AORI_1485), methylation (vmt, AORI_1490), and glycosylation (gtfDE, AORI_1486-AORI_1487). Finally, vancomycin is generated.
Paper: Complete genome sequence and comparative genomic analyses of the vancomycin-producing Amycolatopsis orientalis. Li Xu, et al. BMC Genomics. 2014;15(1):363. PMC4048454, F5
Pathway figure: Metabolic pathway of vancomycin biosynthesis
